SNORD115-41 (Homo sapiens): relations recorded in Comparative Toxicogenomics Database

SNORD115-41 is affected by benzo[a]pyrene [PMID 27901495]; valproic acid [PMID 29154799].